Type: peptide

Targets:
CCR2 [CCR2] (agonist, full agonist, non-selective; human)
CCR5 [CCR5] (agonist, full agonist, non-selective; human)
H4 receptor [HRH4] (agonist, full agonist; pIC50 8.1; human; PMID 15265943)

Ligand: CCL16